# 3-phosphonatooxypyruvate(3-)
Type: small molecule
Organism: Homo sapiens
Identifier: CHEBI:18110

Targets:
1. 3-phosphonatooxypyruvate(3-) (small molecule) up-regulates the quantity of 3-phosphonato-D-glycerate(3-) (small molecule) as its precursor. PMID 25406093
2. 3-phosphonatooxypyruvate(3-) (small molecule) up-regulates the quantity of O-phosphonato-L-serine(2-) (small molecule) as its precursor. PMID 30034403